Pathway figure: EGT biosynthetic pathway in M
Paper: Regulation of Ergothioneine Biosynthesis and Its Effect on Mycobacterium tuberculosis Growth and Infectivity. Melissa Richard-Greenblatt, et al. J Biol Chem. 2015 Sep 18;290(38):23064-23076. PMC4645607, F1

Caption: EGT biosynthetic pathway in M. tuberculosis. A, EGT biosynthesis occurs through five enzymatic steps, and the genes encode for a γ-glutamylcysteine synthase (EgtA), a formylglycine-generating enzyme-like protein (EgtB), a glutamine amidotransferase (EgtC), a methyltransferase (EgtD), and a pyridoxal 5-phosphate protein (EgtE). The pathway proceeds from l-histidine through the intermediary precursor hercynine, hercynyl γ-glutamylcysteine sulfoxide, and hercynylcysteine sulfoxide. EGT acquires its sulfur from γ-glutamylcysteine. B, in silico analysis identified the gene cluster Rv3700c–Rv3704c to encode for EGT biosynthesis in M. tuberculosis. PLP, pyridoxal 5-phosphate.
